Relations of Homo sapiens 5-hydroxy-CTP in HumanCyc, through Pathway Commons
These relations were computed from reaction records, so a cited paper may support only one of the underlying steps.

5-hydroxy-CTP is produced from CTP(4-); hydroxyl.